MNXR182487: RXNQT-4202.c

Reaction: tritriacontane = tritriacontanol
Not balanced or not checked.
Compounds:
- tritriacontane (MNXM725827; chebi:9751), C33H68, charge 0, SMILES CCCCCCCCCCCCCCCCCCCCCCCCCCCCCCCCC
- tritriacontanol (MNXM88197; metacycM:CPD-8512), C33H68O, charge 0, SMILES CCCCCCCCCCCCCCCCCCCCCCCCCCCCCCCCCO

The same reaction in each source database:
- ModelSEED rxn37839 (RXNQT-4202.c): Tritriacontane = 1-tritriacontanol
